Pathway figure: A new feedback loop for p53 pathway
Paper: p53 isoform Δ113p53 is a p53 target gene that antagonizes p53 apoptotic activity via BclxL activation in zebrafish. Jun Chen, et al. Genes Dev. 2009 Feb 1;23(3):278-290. PMC2648546, F8
Automatic matches of the figure's words to Homo sapiens gene names (unchecked): CDK2, MDM2, BAX

Caption: A new feedback loop for p53 pathway. p53 and Mdm2 form a negative feedback regulation loop in that p53 activation induces the Mdm2 expression and the latter then triggers the degradation of p53 to remove p53. Here we show that p53 and Δ113p53 also form a negative feedback loop in that activation of p53 induces the expression of Δ113p53 that in turn acts specifically to antagonize p53's apoptotic activity without inactivating p53-promoted cell cycle arrest. We propose that Δ113p53 switches the p53 pathway to favor cell cycle arrest in response to developmental or stress signals.
